Gbeta76C, G protein beta-subunit 76C (Drosophila melanogaster)
============================================================

Lipid-related gene in the LIPID MAPS Proteome Database (LMP008965). Gene ID 40148. UniProt P29829.

Synonyms: CG8770; DGqbeta; Dmel\CG8770; eGbeta; eye Gbeta; Galpha76C; gbe; Gbe; Gbeta; Gbetae; Gbeta[[e]]; Gbeta{e}; Gqbeta; G[q]; G[[beta76C]]; G[[beta]]; G[[beta]]e
Alternate names: CG8770-PA; G protein beta-subunit 76C; G[[beta]] eye; Gbeta76C-PA; guanine nucleotide regulatory protein beta subunit
Map Location: 76C1-76C1
Function: Guanine nucleotide-binding proteins (G proteins) are involved as a modulator or transducer in various transmembrane signaling systems. The beta and gamma chains are required for the GTPase activity, for replacement of GDP by GTP, and for G protein- effector interaction.
Similarity: Belongs to the WD repeat G protein beta family. {ECO:0000305}.
Similarity: Contains 7 WD repeats. {ECO:0000255 PROSITE- ProRule:PRU00221}.
Subunit: G proteins are composed of 3 units, alpha, beta and gamma.
Tissue Specificity: In the Drosophila compound eye.
KEGG pathways: Phototransduction - fly
Reactome pathways: Activation of G protein gated Potassium channels; Inhibition of voltage gated Ca2+ channels via Gbeta/gamma subunits
GO function: GTPase activity (IMP); protein heterodimerization activity (IPI); signal transducer activity (IEA)
GO process: activation of phospholipase C activity (IMP); deactivation of rhodopsin mediated signaling (IMP); G-protein coupled receptor signaling pathway (NAS); GTP catabolic process (IMP); phototransduction (IDA); rhodopsin mediated signaling pathway (IMP); visual perception (IEA)
GO component: cytoplasm (IDA); heterotrimeric G-protein complex (IDA); plasma membrane (IDA); rhabdomere (IDA)
Domains: G-protein beta WD-40 repeat; G-protein, beta subunit; Guanine nucleotide-binding protein, beta subunit; WD40 repeat, conserved site; WD40-repeat-containing domain; WD40/YVTN repeat-like-containing domain; WD40_repeat